RAS guanyl-releasing protein 4 (gene RASGRP4, UniProt Q1LZ97, BMDBP02775)

Organism: Bos taurus
Type: enzyme
General function: Involved in calcium ion binding
Specific function: Functions as a cation- and diacylglycerol (DAG)-regulated nucleotide exchange factor activating Ras through the exchange of bound GDP for GTP. May function in mast cells differentiation (By similarity).

Associated metabolites
Calcium